Pathway figure: Protein kinase CK2: a potential therapeutic target for diverse human diseases
Paper: Protein kinase CK2: a potential therapeutic target for diverse human diseases. Christian Borgo, et al. Signal Transduct Target Ther. 2021;6:183. PMC8126563, F3
Text mining of the figure suggests these Homo sapiens genes: SET, KLC1, SKP1

Caption: CK2 targets in neurodegenerative diseases. Red shapes denote targets that mediate CK2 pathological functions, blue shapes are proteins by which CK2 may exert a protective function against the disease, gray shapes indicate that the CK2-dependent phosphorylation has no disease-related effect. a Parkinson’s disease (PD): CK2 promotes α-synuclein aggregation in Lewis bodies (LB) by phosphorylating its Ser129, but this site is also target of other protein kinases. b Alzheimer’s disease (AD): CK2 is responsible for the 5-HT4 receptor-stimulated induction of α-secretase activity, which in turn reduces the Aβ (amyloid β-peptide) production, through the non-amyloidogenic pathway of amyloid precursor protein (APP) processing. However, CK2 induces tau hyperphosphorylation, through the phosphorylation of SET, an inhibitor of the PP2A phosphatase, and its consequent cytosolic localization and binding to PP2A. Moreover, CK2 phosphorylates KLC 1, causing FAT impairment. Another AD-related CK2 target is PS-2, whose phosphorylation, however, does not affect the APP processing. c Huntington’s disease (HD): the HTT sites Ser13 and Ser16, found hypo-phosphorylated in the polyQ-HTT mutant, are increased by CK2 through a direct or indirect mechanism (dashed arrows), and this reduces cellular toxicity. d Spinocerebellar ataxia type 3 (SCA3): CK2 associates to and phosphorylates ataxin-3, thus promoting its nuclear localization and stabilization, and enhancing the formation of inclusions. e Amyotrophic lateral sclerosis (ALS): CK2 is a potential kinase of TDP43, the major component of protein aggregates in motor neurons, whose phosphorylation decreases its propensity to aggregate. Moreover, CK2 phosphorylates cyclin F, thus negatively controlling the E3 ligase activity of the SKP1/cullin1/F‐box (SCF)‐E3 ligase complex, and finally reducing the aberrant proteins ubiquitination typically observed in ALS
